FEM1B (fem-1 homolog b (C. elegans))
Signalling relations curated in SPIKE. Organism: Homo sapiens.

Interacts with: CAMSAP2 (IP) [PMID 16713569]